Pathway figure: BMP‐2 signaling cascades
Paper: Modulating Integrin and Growth Factor Signaling With Peptides: Strategies to Synergistically Enhance Bone Tissue Regeneration. Lluís Oliver‐Cervelló, et al. Adv Sci (Weinh). 2026 Apr;13(22). PMC13088351, F3

Caption: Schematic representation of BMP‐2 signaling cascades. BMPs interact with different serine/threonine kinase receptors, named BMPR‐I and BMPR‐II. The binding of BMP‐2 to a preformed complex (PFC) of these receptors leads to Smad‐dependent signaling (right). Alternatively, the formation of a BMP‐induced signaling complex (BISC) activates a Smad‐independent pathway (left). Both signaling mechanisms promote osteogenic gene expression required in bone formation
